Relations of Homo sapiens LINC01002 in Comparative Toxicogenomics Database, through Pathway Commons

LINC01002 is affected by (+)-catechin [PMID 24763279]; Lactic Acid [PMID 30851411]; acrylamide [PMID 32763439]; dexamethasone [PMID 25047013]; methotrexate [PMID 24449571].